Category: Heart valve disease
Organism: Homo sapiens
Source: DisGeNet, disease

Members (25):
1. ADAMTSL2, BGLAP, C6, CASP3, CCL2, COL18A1, COL1A1, COL1A2, FCGR1A, HTR2B, IL18, IL1B, ITGB2, JAK2, LCN2, LSP1, LY86, NOTCH1, PCDHA9, PTPN6, PYCARD, RIPK3, SPN, SPP1, TIMP1